MNXR101919: Na+-Cl- cotransport

Reaction: Na(+) (MNXM27) [side 1] + chloride (MNXM735978) [side 1] = Na(+) (MNXM27) [side 2] + chloride (MNXM735978) [side 2]
Mass and charge balanced. Transport between compartments.
Compounds:
- Na(+) (MNXM27; chebi:29101), Na, charge 1, SMILES [Na+]
- chloride (MNXM735978; chebi:17996), Cl, charge -1, SMILES [Cl-]

The same reaction in each source database:
- BiGG NCCt (Na+-Cl- cotransport): Chloride [cytosol] + Sodium [cytosol] = Chloride [extracellular] + Sodium [extracellular]
- Rhea 73887: chloride(out) + Na(+)(out) = chloride(in) + Na(+)(in)
- VMH NCCt: Sodium [extracellular] + Chloride [extracellular] => Sodium [cytosol] + Chloride [cytosol]
